Candidate Homo sapiens genes, from OCR of the figure and alias matching: DAO, CRK, GRB2, IRS1, BRAF, BAD, BID, JUN, MYC, BAX, MAX, CCND1, LEF1, RBL1, APC, SUFU, STK36, DAXX, NCSTN, SMO

Caption: Signaling pathways assigned to the Ingenuity Pathway Analysis (IPA) category “molecular mechanisms of cancer” that have been linked to ovarian cancer and targeted by epigallocatechin‐3‐gallate (EGCG). Proteins directly targeted by EGCG are represented as purple boxes. Data were analyzed through the use of QIAGEN's Ingenuity® Pathway Analysis (IPA®, QIAGEN Redwood City, www.qiagen.com/ingenuity).
Paper: Bioinformatics Analysis on Molecular Mechanism of Green Tea Compound Epigallocatechin‐3‐Gallate Against Ovarian Cancer. S Xinqiang, et al. Clin Transl Sci. 2017 Jul;10(4):302-307. PMC5504484, F4
Pathway figure: Signaling pathways assigned to the Ingenuity Pathway Analysis (IPA) category “molecular mechanisms of cancer” that have been linked to ovarian cancer and targeted by epigallocatechin‐3‐gallate (EGCG)
